DHPS (Homo sapiens): relations recorded in HumanCyc
The pairs below are inferred automatically from reactions and complexes. Any citations are for those, not for the pair itself.

DHPS catalyses a step that follows the step catalysed by AOC3; PAOX; SMOX [PMID 12141946, 12727196]; SRM [PMID 2069720, 2730590, 7673224, 9188485, 12788913, 14622290 and 1 more].
DHPS controls consumption of spermidine(3+) [PMID 7673224, 9188485, 12788913, 14622290, 16452303].
DHPS controls production of N-[(E)-4-ammoniobutylidene]propane-1,3-diaminium.